Relations of Homo sapiens RBL2 in PhosphoSitePlus, through Pathway Commons

RBL2 has its phosphorylation controlled by CDK2 [PMID 11042701, 11157749, 12006580, 19369195, 19413330, 19690332 and 29 more]; CDK4 [PMID 9144196, 11157749, 12006580, 12435635, 19369195, 19413330 and 15 more]; CDK6 [PMID 9144196, 11157749, 12006580, 12435635, 19369195, 19413330 and 15 more]; NEK6 [PMID 12023960].
RBL2 has its state changed by CDK6 [PMID 9144196, 11157749, 12006580, 12435635, 19369195, 19413330 and 15 more].